Reaction: O2 + Reduced acceptor + Progesterone <-> H2O + Acceptor + 17alpha-Hydroxyprogesterone (SABIO-RK)